24,25-Dihydroxyvitamin D 3
Xenopus laevis, Comparative Toxicogenomics Database, MeSH D015650

24,25-Dihydroxyvitamin D 3 results in increased activity of protein:
- VDR (PMID 17997857)
